RAC3 (ras-related C3 botulinum toxin substrate 3 (rho family, small GTP binding protein Rac3))
Signalling relations curated in SPIKE. Organism: Homo sapiens.

Member of: RACs (family); Rho GTPases (family)
Upstream: MYC activates (+) RAC3 by transcription regulation. MYC putative target genes [Zeller 2006, PMID 17093053]
Downstream: RAC3 activates (+) PAK1 by physical interaction [Noel 2008, PMID 17625931]
Interacts with: NRBP1 (IP) [PMID 16189514]; AR (IP) [PMID 11747336, 16713569]